# Technetium Tc 99m mebrofenin (USP)
KEGG drug D06037

[Efficacy]
  Radioactive agent

[Classification]
  Anatomical Therapeutic Chemical (ATC) classification > V VARIOUS > V09 DIAGNOSTIC RADIOPHARMACEUTICALS > V09D HEPATIC AND RETICULO ENDOTHELIAL SYSTEM > V09DA Technetium (99mTc) compounds > V09DA04 Technetium (99mTc) mebrofenin

[Comment]
  Component of Choletec kit (TN)
  ATC code: V09DA04
  Product: D06037<US>

[Cross-references]
  PubChem: 47207695
  » Japanese version   » Back
